3,4-Dihydroxyphenylacetic Acid
Homo sapiens, Comparative Toxicogenomics Database, MeSH D015102

Interactions in context:
- CAT protein inhibits the reaction [N-Methyl-3,4-methylenedioxyamphetamine results in decreased abundance of 3,4-Dihydroxyphenylacetic Acid] (PMID 11435997)
- COMT protein results in increased methylation of 3,4-Dihydroxyphenylacetic Acid (PMID 11160877)
- [Tolcapone results in decreased activity of COMT protein] which results in increased abundance of 3,4-Dihydroxyphenylacetic Acid (PMID 11793163)

Effects on cell and tissue processes:
- 3,4-Dihydroxyphenylacetic Acid results in increased lipid catabolic process, in Adipose Tissue (PMID 18665357)
